PDE8A: innate immunity interactions
Curated in InnateDB. Organism: Homo sapiens.

- NFKBIA physically interacts with PDE8A (physical interaction). anti tag coimmunoprecipitation, kidney cell line, PMID 15596729
- PDE8A physically interacts with NFKB1 (physical interaction). anti tag coimmunoprecipitation, kidney cell line, PMID 15596729
- PDE8A physically interacts with NFKB2 (physical interaction). anti tag coimmunoprecipitation, kidney cell line, PMID 15596729
- PDE8A physically interacts with NFKBIB (physical interaction). anti tag coimmunoprecipitation, kidney cell line, PMID 15596729
- PDE8A physically interacts with REL (physical interaction). anti tag coimmunoprecipitation, kidney cell line, PMID 15596729
- PDE8A physically interacts with RELA (physical interaction). anti tag coimmunoprecipitation, kidney cell line, PMID 15596729
- PDE8A physically interacts with RELB (physical interaction). anti tag coimmunoprecipitation, kidney cell line, PMID 15596729